Curated chemical-gene interactions, Comparative Toxicogenomics Database
Organism: Rattus norvegicus

The compound results in increased expression of protein:
- Cybb, Ppef1, Tnni3 (PMID 32979061)

The compound results in increased cleavage of protein:
- Nppb (PMID 32979061)

The compound results in decreased phosphorylation of protein:
- Pln (PMID 32979061)

Interactions in context:
- the compound results in decreased activity of and results in increased metabolism of ATP2A2 protein (PMID 32979061)

Effects on cell and tissue processes:
- the compound affects eosinophil homeostasis, in Blood (PMID 32979061)
- the compound affects lipid catabolic process, in Heart (PMID 32979061)
- [the compound affects lipid catabolic process] which results in increased abundance of 4-hydroxy-2-nonenal, in Heart (PMID 32979061)
- the compound results in decreased mitochondrion organization, in Myocytes, Cardiac (PMID 32979061)
- the compound results in increased necrotic cell death, in Myocytes, Cardiac (PMID 32979061)
- the compound results in decreased sarcomere organization, in Myocytes, Cardiac (PMID 32979061)

Compound: Bromine (MeSH D001966)
